Organism: Xanthomonas campestris pv. campestris (strain 8004)

Member: Glycogen synthase, gene glgA (XC_0421), UniProt Q4UZL8, EC 2.4.1.21
  [(1->4)-alpha-D-glucosyl](n) + ADP-alpha-D-glucose = [(1->4)-alpha-D-glucosyl](n+1) + ADP + H(+) [RHEA:18189]
  Function: Synthesizes alpha-1,4-glucan chains using ADP-glucose.
  Evidence for the pathway: by sequence model
Member: 1,4-alpha-glucan branching enzyme GlgB 1, gene glgB1 (XC_0143), UniProt Q4V0E2, EC 2.4.1.18
  Transfers a segment of a (1->4)-alpha-D-glucan chain to a primary hydroxy group in a similar glucan chain.
  Evidence for the pathway: by sequence model
Member: 1,4-alpha-glucan branching enzyme GlgB 2, gene glgB2 (XC_0422), UniProt Q4UZL7, EC 2.4.1.18
  Transfers a segment of a (1->4)-alpha-D-glucan chain to a primary hydroxy group in a similar glucan chain.
  Function: Catalyzes the formation of the alpha-1,6-glucosidic linkages in glycogen by scission of a 1,4-alpha-linked oligosaccharide from growing alpha-1,4-glucan chains and the subsequent attachment of the oligosaccharide to the alpha-1,6 position.
  Evidence for the pathway: by sequence model

Pathway: glycogen biosynthesis (glycan biosynthesis) in Xanthomonas campestris pv. campestris (strain 8004).
